1-palmitoyl-2-docosahexaenoyl-sn-glycero-3-phosphocholine
Homo sapiens, Comparative Toxicogenomics Database, MeSH C033037

Effects on cell and tissue processes:
- [sodium arsenite affects lipid metabolic process] which results in decreased abundance of 1-palmitoyl-2-docosahexaenoyl-sn-glycero-3-phosphocholine, in Hep G2 Cells (PMID 38734222)
